# RENAL TUBULAR ACIDOSIS, DISTAL, AUTOSOMAL RECESSIVE
Organism: Homo sapiens
Source: DisGeNet, disease

Members (2):
1. ATP6V0A4, ATP6V1B1